Calcimycin
Oryctolagus cuniculus, Comparative Toxicogenomics Database, MeSH D000001

Calcimycin results in increased expression of protein:
- BAX, TP53 (PMID 16000378)

Calcimycin affects the localization of protein:
- CYCS, RASGRF2 (PMID 16000378)

Calcimycin results in increased activity of protein:
- CASP3 (PMID 16000378)

Calcimycin results in increased degradation of protein:
- CRYAB (PMID 16000378)

Calcimycin results in increased expression of mRNA:
- PTGS2 (PMID 9375567)

Interactions in context:
- Calcimycin promotes the reaction [[TP53 protein binds to BAX promoter] which results in increased expression of BAX mRNA] (PMID 16000378, 16000378)
- CRYAB protein inhibits the reaction [Calcimycin results in increased expression of BAX protein] (PMID 16000378)
- CRYAB protein inhibits the reaction [Calcimycin results in increased activity of CASP3 protein] (PMID 16000378)
- U 0126 inhibits the reaction [Calcimycin results in increased activity of CASP3 protein] (PMID 16000378)
- CRYAB protein inhibits the reaction [Calcimycin affects the localization of CYCS protein] (PMID 16000378)
- CRYAB protein inhibits the reaction [Calcimycin affects the localization of RASGRF2 protein] (PMID 16000378)
- CRYAB protein inhibits the reaction [Calcimycin results in increased expression of TP53 protein] (PMID 16000378)
- CRYAB protein inhibits the reaction [Calcimycin results in increased phosphorylation of and results in increased activity of MAPK1 protein] (PMID 16000378)
- CRYAB protein inhibits the reaction [Calcimycin results in increased phosphorylation of and results in increased activity of MAPK3 protein] (PMID 16000378)
- CRYAB protein results in decreased susceptibility to Calcimycin (PMID 16000378)
- U 0126 inhibits the reaction [Calcimycin affects the localization of CYCS protein] (PMID 16000378)
- Calcimycin promotes the reaction [RASGRF2 protein binds to HRAS protein] (PMID 16000378)
- Calcimycin results in increased phosphorylation of and results in increased activity of MAP2K1 protein (PMID 16000378)
- Calcimycin results in increased phosphorylation of and results in increased activity of MAP2K2 protein (PMID 16000378)
- Calcimycin results in increased phosphorylation of and results in increased activity of MAPK1 protein (PMID 16000378)
- U 0126 inhibits the reaction [Calcimycin results in increased phosphorylation of and results in increased activity of MAPK1 protein] (PMID 16000378)
- 2-(4-nitrophenyl)-4-(4-fluorophenyl)-5-(4-pyridinyl)-1H-imidazole inhibits the reaction [Calcimycin results in increased phosphorylation of and results in increased activity of MAPK14 protein] (PMID 16000378)
- Calcimycin results in increased phosphorylation of and results in increased activity of MAPK14 protein (PMID 16000378)
- Calcimycin results in increased phosphorylation of and results in increased activity of MAPK3 protein (PMID 16000378)
- U 0126 inhibits the reaction [Calcimycin results in increased phosphorylation of and results in increased activity of MAPK3 protein] (PMID 16000378)
- Calcimycin results in increased phosphorylation of and results in increased activity of MAPK9 protein (PMID 16000378)
- pyrazolanthrone inhibits the reaction [Calcimycin results in increased phosphorylation of and results in increased activity of MAPK9 protein] (PMID 16000378)
- 1-O-hexadecyl-2-N-methylcarbamylphosphatidylcholine promotes the reaction [Calcimycin results in increased expression of PTGS2 mRNA] (PMID 9375567)
- Calcimycin results in increased phosphorylation of and results in increased activity of RAF1 protein (PMID 16000378)
- U 0126 inhibits the reaction [Calcimycin results in increased expression of TP53 protein] (PMID 16000378)
